Pathway: Arginine and proline metabolism - Homo sapiens (human)
KEGG pathway hsa00330
Organism: Homo sapiens (human) (Eukaryotes > Animals > Mammals > Primates)
Class: Metabolism > Amino acid metabolism

Proline metabolism (module M00972, complete in this genome)
1) L-Ornithine <=> L-Glutamate 5-semialdehyde. L-Ornithine + 2-Oxoglutarate <=> L-Glutamate 5-semialdehyde + L-Glutamate (R00667, EC 2.6.1.13). Catalysed by ornithine--oxo-acid transaminase: OAT (4942).
2) L-Glutamate 5-semialdehyde <=> (S)-1-Pyrroline-5-carboxylate. L-Glutamate 5-semialdehyde <=> (S)-1-Pyrroline-5-carboxylate + H2O (R03314). Non-enzymatic.
3) (S)-1-Pyrroline-5-carboxylate <=> L-Proline. L-Proline + NAD+ <=> (S)-1-Pyrroline-5-carboxylate + NADH + H+ (R01248, EC 1.5.1.2). Catalysed by pyrroline-5-carboxylate reductase: PYCR2 (29920), PYCR1 (5831), PYCR3 (65263). Alternatively: L-Proline + NADP+ <=> (S)-1-Pyrroline-5-carboxylate + NADPH + H+ (R01251, EC 1.5.1.2). Catalysed by pyrroline-5-carboxylate reductase: PYCR2, PYCR1, PYCR3.
4) L-Proline => (S)-1-Pyrroline-5-carboxylate. L-Proline + Quinone <=> (S)-1-Pyrroline-5-carboxylate + Hydroquinone (R01253, EC 1.5.5.2). Catalysed by proline dehydrogenase: PRODH (5625).

Creatine pathway (module M00047, complete in this genome)
1) L-Arginine <=> Guanidinoacetate. L-Arginine + Glycine <=> L-Ornithine + Guanidinoacetate (R00565, EC 2.1.4.1). Catalysed by glycine amidinotransferase: GATM (2628).
2) Guanidinoacetate => Creatine. S-Adenosyl-L-methionine + Guanidinoacetate <=> S-Adenosyl-L-homocysteine + Creatine (R01883, EC 2.1.1.2). Catalysed by guanidinoacetate N-methyltransferase: GAMT (2593).
3) Creatine => Phosphocreatine. ATP + Creatine <=> ADP + Phosphocreatine (R01881, EC 2.7.3.2). Catalysed by creatine kinase: CKB (1152), CKM (1158), CKMT1B (1159), CKMT2 (1160), CKMT1A (548596).
4) Phosphocreatine => Creatinine. Phosphocreatine <=> Creatinine + Orthophosphate (R07420). Non-enzymatic.

Proline biosynthesis, glutamate => proline (module M00015, complete in this genome)
1) L-Glutamate => L-Glutamyl 5-phosphate. ATP + L-Glutamate <=> ADP + L-Glutamyl 5-phosphate (R00239, EC 2.7.2.11). Catalysed by delta-1-pyrroline-5-carboxylate synthetase: ALDH18A1 (5832).
2) L-Glutamyl 5-phosphate => L-Glutamate 5-semialdehyde. L-Glutamate 5-semialdehyde + Orthophosphate + NADP+ <=> L-Glutamyl 5-phosphate + NADPH + H+ (R03313, EC 1.2.1.41). Catalysed by delta-1-pyrroline-5-carboxylate synthetase: ALDH18A1.
3) L-Glutamate 5-semialdehyde <=> (S)-1-Pyrroline-5-carboxylate. L-Glutamate 5-semialdehyde <=> (S)-1-Pyrroline-5-carboxylate + H2O (R03314). Non-enzymatic.
4) (S)-1-Pyrroline-5-carboxylate <=> L-Proline. Reaction R01251 (PYCR2, PYCR1, PYCR3), as in step 3 of module M00972.

Polyamine biosynthesis, arginine => ornithine => putrescine (module M00134, complete in this genome)
1) L-Arginine => L-Ornithine. L-Arginine + H2O <=> L-Ornithine + Urea (R00551, EC 3.5.3.1). Catalysed by arginase: ARG1 (383), ARG2 (384).
2) L-Ornithine => Putrescine. L-Ornithine <=> Putrescine + CO2 (R00670, EC 4.1.1.17). Catalysed by ornithine decarboxylase: ODC1 (4953).

GABA biosynthesis, eukaryotes, putrescine => GABA (module M00135, complete in this genome)
1) Putrescine => N-Acetylputrescine. Reaction R01156. No gene is listed for this step.
2) N-Acetylputrescine => N4-Acetylaminobutanal. N-Acetylputrescine + H2O + Oxygen <=> N4-Acetylaminobutanal + Ammonia + Hydrogen peroxide (R04025, EC 1.4.3.4). Catalysed by monoamine oxidase: MAOA (4128), MAOB (4129).
3) N4-Acetylaminobutanal => 4-Acetamidobutanoate. N4-Acetylaminobutanal + NAD+ + H2O <=> 4-Acetamidobutanoate + NADH + H+ (R05050, EC 1.2.1.3). Catalysed by aldehyde dehydrogenase (NAD+): ALDH2 (217), ALDH1B1 (219), ALDH3A2 (224); aldehyde dehydrogenase family 9 member A1: ALDH9A1 (223); aldehyde dehydrogenase family 7 member A1: ALDH7A1 (501).
4) 4-Acetamidobutanoate => 4-Aminobutanoate. Reaction R01987. No gene is listed for this step.

Polyamine biosynthesis, arginine => agmatine => putrescine => spermidine (module M00133, partly present)
1) L-Arginine => Agmatine. L-Arginine <=> Agmatine + CO2 (R00566, EC 4.1.1.19). Catalysed by arginine decarboxylase: AZIN2 (113451).
2) Agmatine => Putrescine. Agmatine + H2O <=> Putrescine + Urea (R01157, EC 3.5.3.11). Catalysed by agmatinase: AGMAT (79814).
3) New starting compound: S-Adenosyl-L-methionine => S-Adenosylmethioninamine. S-Adenosyl-L-methionine + H+ <=> S-Adenosylmethioninamine + CO2 (R00178, EC 4.1.1.50). Catalysed by S-adenosylmethionine decarboxylase: AMD1 (262).
4) S-Adenosylmethioninamine + Putrescine => Spermidine. S-Adenosylmethioninamine + Putrescine <=> 5'-Methylthioadenosine + Spermidine (R01920, EC 2.5.1.16). Catalysed by spermidine synthase: SRM (6723).

Further reactions
L-Glutamate 5-semialdehyde => L-Glutamate. L-Glutamate 5-semialdehyde + NADP+ + H2O <=> L-Glutamate + NADPH + H+ (R13148, EC 1.2.1.88). Catalysed by 1-pyrroline-5-carboxylate dehydrogenase: ALDH4A1 (8659).
L-Arginine => N(omega)-Hydroxyarginine. L-Arginine + Oxygen + NADPH + H+ <=> N(omega)-Hydroxyarginine + NADP+ + H2O (R00558, EC 1.14.13.39). Catalysed by nitric-oxide synthase, brain: NOS1 (4842); nitric-oxide synthase, inducible: NOS2 (4843); nitric-oxide synthase, endothelial: NOS3 (4846).
N(omega)-Hydroxyarginine => Nitric oxide. NADPH + 2 N(omega)-Hydroxyarginine + 2 Oxygen + H+ <=> NADP+ + 2 Nitric oxide + 2 L-Citrulline + 2 H2O (R00111, EC 1.14.13.39). Catalysed by nitric-oxide synthase, brain: NOS1; nitric-oxide synthase, inducible: NOS2; nitric-oxide synthase, endothelial: NOS3.
4-Guanidinobutanoate <=> 4-Aminobutanoate. 4-Guanidinobutanoate + H2O <=> 4-Aminobutanoate + Urea (R01990, EC 3.5.3.7). Catalysed by taurocyamine/4-guanidinobutanoate/3-guanidinopropanoate hydrolase: AGMAT.
4-Aminobutanoate => 4-Guanidinobutanoate. L-Arginine + 4-Aminobutanoate <=> L-Ornithine + 4-Guanidinobutanoate (R01989, EC 2.1.4.1). Catalysed by glycine amidinotransferase: GATM.
4-Aminobutanoate <=> Homocarnosine. ATP + L-Histidine + 4-Aminobutanoate <=> ADP + Orthophosphate + Homocarnosine (R01991, EC 6.3.2.11). Catalysed by carnosine synthase: CARNS1 (57571).
4-Aminobutanoate => Homocarnosine. Homocarnosine + H2O <=> 4-Aminobutanoate + L-Histidine (R01992, EC 3.4.13.18, 3.4.13.20). Catalysed by beta-Ala-His dipeptidase: CNDP1 (84735); cytosolic nonspecific dipeptidase: CNDP2 (55748).
Putrescine => 4-Aminobutyraldehyde. Putrescine + Oxygen + H2O <=> 4-Aminobutyraldehyde + Ammonia + Hydrogen peroxide (R01151, EC 1.4.3.22). Catalysed by diamine oxidase: AOC1 (26).
4-Aminobutyraldehyde => 4-Aminobutanoate. 4-Aminobutyraldehyde + NADP+ + H2O <=> 4-Aminobutanoate + NADPH + H+ (R01986, EC 1.2.1.3). Catalysed by aldehyde dehydrogenase (NAD+): ALDH2, ALDH1B1, ALDH3A2; aldehyde dehydrogenase family 9 member A1: ALDH9A1; aldehyde dehydrogenase family 7 member A1: ALDH7A1.
4-Aminobutyraldehyde => 4-Aminobutanoate. 4-Aminobutyraldehyde + NAD+ + H2O <=> 4-Aminobutanoate + NADH + H+ (R02549, EC 1.2.1.3). Catalysed by aldehyde dehydrogenase (NAD+): ALDH2, ALDH1B1, ALDH3A2; aldehyde dehydrogenase family 9 member A1: ALDH9A1; aldehyde dehydrogenase family 7 member A1: ALDH7A1.
Putrescine => N-Acetylputrescine. Acetyl-CoA + Putrescine <=> CoA + N-Acetylputrescine (R01154, EC 2.3.1.57). Catalysed by diamine N-acetyltransferase: SAT2 (112483), SAT1 (6303).
S-Adenosylmethioninamine + Spermidine => Spermine. S-Adenosylmethioninamine + Spermidine <=> 5'-Methylthioadenosine + Spermine (R02869, EC 2.5.1.22). Catalysed by spermine synthase: SMS (6611).
Spermine => Spermidine. Spermine + Oxygen + H2O <=> Spermidine + 3-Aminopropanal + Hydrogen peroxide (R09076, EC 1.5.3.16). Catalysed by spermine oxidase: SMOX (54498).
L-Glutamate 5-semialdehyde => L-Glutamate. L-Glutamate 5-semialdehyde + NAD+ + H2O <=> L-Glutamate + NADH + H+ (R00245, EC 1.2.1.88). Catalysed by 1-pyrroline-5-carboxylate dehydrogenase: ALDH4A1.
(S)-1-Pyrroline-5-carboxylate => L-Glutamate. (S)-1-Pyrroline-5-carboxylate + NAD+ + 2 H2O <=> L-Glutamate + NADH + H+ (R00707, EC 1.2.1.88). Catalysed by 1-pyrroline-5-carboxylate dehydrogenase: ALDH4A1.
L-Proline => Hydroxyproline. L-Proline + 2-Oxoglutarate + Oxygen <=> Hydroxyproline + Succinate + CO2 (R01252, EC 1.14.11.2). Catalysed by prolyl 4-hydroxylase: P4HA3 (283208), P4HA1 (5033), P4HA2 (8974).
Hydroxyproline => L-1-Pyrroline-3-hydroxy-5-carboxylate. Hydroxyproline + Quinone <=> L-1-Pyrroline-3-hydroxy-5-carboxylate + Hydroquinone (R03295, EC 1.5.5.3). Catalysed by hydroxyproline dehydrogenase: PRODH2 (58510).
L-1-Pyrroline-3-hydroxy-5-carboxylate => Hydroxyproline. Hydroxyproline + NAD+ <=> L-1-Pyrroline-3-hydroxy-5-carboxylate + NADH + H+ (R03291, EC 1.5.1.2). Catalysed by pyrroline-5-carboxylate reductase: PYCR2, PYCR1, PYCR3.
L-1-Pyrroline-3-hydroxy-5-carboxylate => Hydroxyproline. Hydroxyproline + NADP+ <=> L-1-Pyrroline-3-hydroxy-5-carboxylate + NADPH + H+ (R03293, EC 1.5.1.2). Catalysed by pyrroline-5-carboxylate reductase: PYCR2, PYCR1, PYCR3.
L-4-Hydroxyglutamate semialdehyde => L-erythro-4-Hydroxyglutamate. L-erythro-4-Hydroxyglutamate + NADH + H+ <=> L-4-Hydroxyglutamate semialdehyde + NAD+ + H2O (R05051, EC 1.2.1.88). Catalysed by 1-pyrroline-5-carboxylate dehydrogenase: ALDH4A1.
L-erythro-4-Hydroxyglutamate => (4R)-4-Hydroxy-2-oxoglutarate. L-erythro-4-Hydroxyglutamate + 2-Oxoglutarate <=> (4R)-4-Hydroxy-2-oxoglutarate + L-Glutamate (R05052, EC 2.6.1.1). Catalysed by aspartate aminotransferase, cytoplasmic: GOT1L1 (137362), GOT1 (2805); aspartate aminotransferase, mitochondrial: GOT2 (2806).
(4R)-4-Hydroxy-2-oxoglutarate => Glyoxylate + Pyruvate. (4R)-4-Hydroxy-2-oxoglutarate <=> Pyruvate + Glyoxylate (R00471, EC 4.1.3.16). Catalysed by 4-hydroxy-2-oxoglutarate aldolase: HOGA1 (112817).
L-1-Pyrroline-3-hydroxy-5-carboxylate => L-erythro-4-Hydroxyglutamate. L-1-Pyrroline-3-hydroxy-5-carboxylate + NAD+ + 2 H2O <=> L-erythro-4-Hydroxyglutamate + NADH + H+ (R04444, EC 1.2.1.88). Catalysed by 1-pyrroline-5-carboxylate dehydrogenase: ALDH4A1.
L-1-Pyrroline-3-hydroxy-5-carboxylate => L-erythro-4-Hydroxyglutamate. L-1-Pyrroline-3-hydroxy-5-carboxylate + NADP+ + 2 H2O <=> L-erythro-4-Hydroxyglutamate + NADPH + H+ (R04445, EC 1.2.1.88). Catalysed by 1-pyrroline-5-carboxylate dehydrogenase: ALDH4A1.
D-Proline => 1-Pyrroline-2-carboxylate. D-Proline + Oxygen <=> 1-Pyrroline-2-carboxylate + Hydrogen peroxide (R02894, EC 1.4.3.3). Catalysed by D-amino-acid oxidase: DAO (1610).
Peptide => L-Proline. Peptide + H2O <=> L-Proline + Peptide (R00135, EC 3.4.11.5). Catalysed by cytosol aminopeptidase: LAP3 (51056).
trans-3-Hydroxy-L-proline => 1-Pyrroline-2-carboxylate. trans-3-Hydroxy-L-proline <=> 1-Pyrroline-2-carboxylate + H2O (R04374, EC 4.2.1.77). Catalysed by trans-L-3-hydroxyproline dehydratase: L3HYPDH (112849).

Compounds on the reference map, across all species
Peptide; S-Adenosyl-L-methionine; Pyruvate; L-Glutamate; Glyoxylate; L-Arginine; L-Ornithine; Urea; Putrescine; L-Proline; Agmatine; Sarcosine; p-Coumaroyl-CoA; Creatine; Spermidine; 4-Aminobutanoate; Feruloyl-CoA; 5-Aminopentanoate; N-Carbamoylputrescine; L-Aspartate 4-semialdehyde; Nitric oxide; 4-Aminobutyraldehyde; Guanidinoacetate; Spermine; D-Proline; Creatinine; Homocarnosine; 1,3-Diaminopropane; 4-Guanidinobutanoate; N-Carbamoylsarcosine; 5-Amino-2-oxopentanoic acid; S-Adenosylmethioninamine; Hydroxyproline; L-Glutamate 5-semialdehyde; N-Acetyl-L-glutamate 5-semialdehyde; Nopaline; Phosphocreatine; N-Methylhydantoin; 4-Guanidinobutanal; N-Acetylputrescine; 4-Acetamidobutanoate; 4-Guanidinobutanamide; Phosphoguanidinoacetate; L-Glutamyl 5-phosphate; N2-Succinyl-L-arginine; Norspermidine; N2-Succinyl-L-ornithine; 1-Pyrroline-2-carboxylate; 5-Guanidino-2-oxopentanoate; (S)-1-Pyrroline-5-carboxylate; Octopine; L-1-Pyrroline-3-hydroxy-5-carboxylate; trans-3-Hydroxy-L-proline; N-Succinyl-L-glutamate; N-Succinyl-L-glutamate 5-semialdehyde; N(omega)-Hydroxyarginine; N4-Acetylaminobutanal; L-4-Hydroxyglutamate semialdehyde; L-Arginine phosphate; (4R)-4-Hydroxy-2-oxoglutarate; L-erythro-4-Hydroxyglutamate; Feruloylputrescine; gamma-L-Glutamylputrescine; gamma-Glutamyl-gamma-aminobutyraldehyde; 4-(L-gamma-Glutamylamino)butanoate; Carboxyspermidine; Carboxynorspermidine; p-Coumaroylputrescine; cis-3-Hydroxy-L-proline; N1-(3-Aminopropyl)agmatine; N1-[(S)-3-amino-3-carboxypropyl]agmatine

Modules complete in this genome
Polyamine biosynthesis, arginine => ornithine => putrescine (M00134)
GABA biosynthesis, eukaryotes, putrescine => GABA (M00135)
Creatine pathway (M00047)
Proline biosynthesis, glutamate => proline (M00015)
Proline degradation, proline => glutamate (M00970)
Proline metabolism (M00972)

Network elements
Creatine pathway (N01612): Arg+Gly -- GATM >> GAMT -> Cr -- CK -> Crn
Proline biosynthesis, Orn to Pro (N01618): Orn -- OAT >> PYCR -> Pro
Proline degradation (N01622): Pro -- PRODH >> ALDH4A1 -> Glu
Spermine biosynthesis (N01623): Orn -- ODC1 -> Put -- SRM >> SMS -> Spm

Drugs
Phenelzine sulfate (USP); Tranylcypromine sulfate (USP); Eflornithine hydrochloride (USAN); Safrazine hydrochloride (JAN); Toloxatone (INN); Brofaromine (INN); Moclobemide (USAN/INN); Befloxatone (INN); Iproniazid (INN); Isocarboxazid (INN); Clorgiline (INN); Caroxazone (USAN/INN); Lufironil (USAN/INN); Mitoguazone (INN); Nialamide (INN); Iproclozide (INN); Eflornithine (INN); Iproniazid phosphate; Phenelzine (BAN); Pirlindole (INN); Pirlindole hydrochloride; Tranylcypromine (INN); Tilarginine acetate (USAN); Pegzilarginase (USAN/INN)

Related pathways
Citrate cycle (TCA cycle); Arginine biosynthesis; Alanine, aspartate and glutamate metabolism; Glycine, serine and threonine metabolism; Cysteine and methionine metabolism; Lysine degradation; beta-Alanine metabolism; D-Amino acid metabolism; Glutathione metabolism; Glyoxylate and dicarboxylate metabolism; Butanoate metabolism; Pantothenate and CoA biosynthesis

References
Haake P and Allen GW. Studies on phosphorylation by phosphoroguanidinates. The mechanism of action of creatine: ATP transphosphorylase (creatine kinase). Proc Natl Acad Sci U S A 68:2691-3 (1971) PMID:5288244
Kurihara S et al. Gamma-glutamyl-gamma-aminobutyrate hydrolase in the putrescine utilization pathway of Escherichia coli K-12. FEMS Microbiol Lett 256:318-23 (2006) doi:10.1111/j.1574-6968.2006.00137.x
Kurihara S et al. A novel putrescine utilization pathway involves gamma-glutamylated intermediates of Escherichia coli K-12. J Biol Chem 280:4602-8 (2005) doi:10.1074/jbc.M411114200
